# DeoR regulon

Organism: Bacillus pumilus SAFR-032
Source: RegPrecise 3
Regulator type: Transcription factor
Regulation mode: repressor
Size: 3 genes in 1 operons
Method: comparative genomics reconstruction; positions are relative to the first gene's start codon

Regulated operons:
Operon dra-nupC-pdp
  Sites: ATGAACAAAATTTCAT at -83 (score 6.5); ATGAtgAAAgTaTCAt at -35 (score 4.1)
  dra (BPUM_3587): Deoxyribose-phosphate aldolase (EC 4.1.2.4)
  nupC (BPUM_3586): Pyrimidine-nucleoside Na+(H+) cotransporter
  pdp (BPUM_3585): Pyrimidine-nucleoside phosphorylase (EC 2.4.2.2)

Biological process: Deoxynucleoside utilization
Effector: Deoxyribose-5-phosphate
Regulator family: SorC
Regulator locus tag: BPUM_3588
Regulog: DeoR - Bacillales
